Organism: Rattus norvegicus
Assembly: Heterotetramer

Components:
1. Grik1 (Glutamate receptor ionotropic, kainate 1, UniProt P22756), 3 copies
2. Grik2 (Glutamate receptor ionotropic, kainate 2, UniProt P42260), 3 copies

Evidence: physical interaction evidence used in manual assertion (ECO:0000353); intact:EBI-48421447
References: PMID 34706237

Complex: GluK1-GluK2 glutamate ionotropic kainate-type receptor complex
Complex Portal accession: CPX-8602
Also called: GRIK1/2 receptor complex; GluK1/K2 receptor complex; KAR receptor complex; Glutamate receptor complex

An ionotropic glutamate receptor which localizes either post-synaptically to drive synaptic depolarization or pre-synaptically to regulate neurotransmitter release. Belonging to the kainate-type glutamate receptors (KARs) sub-family, GluKs are ligand-gated cation channels activated by the neurotransmitter l-glutamate. GluKs play complex roles in neural development and CNS function.

Properties: Binding to L-glutamate results in a conformational change which leads to the opening of the cation channel. This causes the conversion of a chemical signal into an electrical impulse and an influx of calcium and sodium ions, leading to membrane depolarization. The receptor then desensitizes rapidly and enters a transient inactive state, characterized by the presence of the bound agonist. GluK1/GluK2 tetramers may form in combinations of 2:2, 3:1 or 1:3 stoichiometries.

Gene Ontology: kainate selective glutamate receptor activity (GO:0015277); kainate selective glutamate receptor complex (GO:0032983); glutamatergic synapse (GO:0098978); glutamate receptor signaling pathway (GO:0007215); glutamate binding (GO:0016595)